Left side:
- N(4)-(alpha-D-Man-(1->2)-alpha-D-Man-(1->2)-alpha-D-Man-(1->3)-[alpha-D-Man-(1->2)-alpha-D-Man-(1->3)-[alpha-D-Man-(1->2)-alpha-D-Man-(1->6)]-alpha-D-Man-(1->6)]-beta-D-Man-(1->4)-beta-D-GlcNAc-(1->4)-beta-D-GlcNAc)-L-asparaginyl-[protein] (N-glucan mannose isomer 9A1,2,3B1,2,3): GENERIC:14356; reactive part an N(4)-[alpha-D-Man-(1->2)-alpha-D-Man-(1->2)-alpha-D-Man-(1->3)-[alpha-D-Man-(1->2)-alpha-D-Man-(1->3)-[alpha-D-Man-(1->2)-alpha-D-Man-(1->6)]-alpha-D-Man-(1->6)]-beta-D-Man-(1->4)-beta-D-GlcNAc-(1->4)-beta-D-GlcNAc]-L-Asn residue (CHEBI:139493)
- H2O [water]: CHEBI:15377; formula H2O, charge 0; SMILES O
Right side:
- N(4)-{alpha-D-Man-(1->2)-alpha-D-Man-(1->3)-[alpha-D-Man-(1->2)-alpha-D-Man-(1->3)-[alpha-D-Man-(1->2)-alpha-D-Man-(1->6)]-alpha-D-Man-(1->6)]-beta-D-Man-(1->4)-beta-D-GlaNAc-(1->4)-beta-D-GlcNAc}-L-asparaginyl-[protein] (N-glucan mannose isomer 8A1,2,3B1,2): GENERIC:14011; reactive part N-{alpha-D-Man-(1->2)-alpha-D-Man-(1->3)-[alpha-D-Man-(1->2)-alpha-D-Man-(1->3)-[alpha-D-Man-(1->2)-alpha-D-Man-(1->6)]-alpha-D-Man-(1->6)]-beta-D-Man-(1->4)-beta-D-GlcNAc-(1->4)-beta-D-GlcNAc}-Asn residue (CHEBI:60627)
- beta-D-mannose [β-D-mannose]: CHEBI:28563; formula C6H12O6, charge 0; SMILES OC[C@H]1O[C@@H](O)[C@@H](O)[C@@H](O)[C@@H]1O
Reaction SMILES (left to right): *N[C@@H](CC(=O)N[C@@H]1O[C@H](CO)[C@@H](O[C@@H]2O[C@H](CO)[C@@H](O[C@@H]3O[C@H](CO[C@H]4O[C@H](CO[C@H]5O[C@H](CO)[C@@H](O)[C@H](O)[C@@H]5O[C@H]5O[C@H](CO)[C@@H](O)[C@H](O)[C@@H]5O)[C@@H](O)[C@H](O[C@H]5O[C@H](CO)[C@@H](O)[C@H](O)[C@@H]5O[C@H]5O[C@H](CO)[C@@H](O)[C@H](O)[C@@H]5O)[C@@H]4O)[C@@H](O)[C@H](O[C@H]4O[C@H](CO)[C@@H](O)[C@H](O)[C@@H]4O[C@H]4O[C@H](CO)[C@@H](O)[C@H](O)[C@@H]4O[C@H]4O[C@H](CO)[C@@H](O)[C@H](O)[C@@H]4O)[C@@H]3O)[C@H](O)[C@H]2NC(C)=O)[C@H](O)[C@H]1NC(C)=O)C(*)=O.[H]O[H]>>*N[C@@H](CC(=O)N[C@@H]1O[C@H](CO)[C@@H](O[C@@H]2O[C@H](CO)[C@@H](O[C@@H]3O[C@H](CO[C@H]4O[C@H](CO[C@H]5O[C@H](CO)[C@@H](O)[C@H](O)[C@@H]5O[C@H]5O[C@H](CO)[C@@H](O)[C@H](O)[C@@H]5O)[C@@H](O)[C@H](O[C@H]5O[C@H](CO)[C@@H](O)[C@H](O)[C@@H]5O[C@H]5O[C@H](CO)[C@@H](O)[C@H](O)[C@@H]5O)[C@@H]4O)[C@@H](O)[C@H](O[C@H]4O[C@H](CO)[C@@H](O)[C@H](O)[C@@H]4O[C@H]4O[C@H](CO)[C@@H](O)[C@H](O)[C@@H]4O)[C@@H]3O)[C@H](O)[C@H]2NC(C)=O)[C@H](O)[C@H]1NC(C)=O)C(*)=O.OC[C@H]1O[C@@H](O)[C@@H](O)[C@@H](O)[C@@H]1O
Status: approved, chemically balanced.

Literature: PMID:9592125, PMID:10915796, PMID:9719679, PMID:19181540, PMID:500665, PMID:7061502, PMID:7588811

These participants make up RHEA:56012: N(4)-(alpha-D-Man-(1->2)-alpha-D-Man-(1->2)-alpha-D-Man-(1->3)-[alpha-D-Man-(1->2)-alpha-D-Man-(1->3)-[alpha-D-Man-(1->2)-alpha-D-Man-(1->6)]-alpha-D-Man-(1->6)]-beta-D-Man-(1->4)-beta-D-GlcNAc-(1->4)-beta-D-GlcNAc)-L-asparaginyl-[protein] (N-glucan mannose isomer 9A1,2,3B1,2,3) + H2O = N(4)-{alpha-D-Man-(1->2)-alpha-D-Man-(1->3)-[alpha-D-Man-(1->2)-alpha-D-Man-(1->3)-[alpha-D-Man-(1->2)-alpha-D-Man-(1->6)]-alpha-D-Man-(1->6)]-beta-D-Man-(1->4)-beta-D-GlaNAc-(1->4)-beta-D-GlcNAc}-L-asparaginyl-[protein] (N-glucan mannose isomer 8A1,2,3B1,2) + beta-D-mannose
Cross-references: MetaCyc RXN-18922
Comment: RHEA:56012 part-of RHEA:56008
